Causal activity model. Organism: Danio rerio.

1. activity of eed [mutant phenotype: PMID 34831364]
   is causally upstream of or within regulation of neuron differentiation [mutant phenotype: PMID 34831364]
2. activity of eed [mutant phenotype: PMID 34831364]
   is causally upstream of or within regulation of glial cell differentiation [mutant phenotype: PMID 34831364]
3. activity of eed [mutant phenotype: PMID 34831364]
   is causally upstream of or within liver development [mutant phenotype: PMID 34831364]
4. activity of eed [mutant phenotype: PMID 34831364]
   is causally upstream of or within exocrine pancreas development [mutant phenotype: PMID 34831364]
5. activity of eed [mutant phenotype: PMID 34831364]
   is causally upstream of or within digestive tract development [mutant phenotype: PMID 34831364]
Other statements:
- digestive tract development
- eed
- molecular_function

Gene products: eed

Model: Digestive tract development enabled by eed Drer